4-Chloroacetophenone (cpd04051) in ModelSEED biochemistry

formula C8H7ClO, charge 0, mass 154.0; SMILES CC(=O)c1ccc(Cl)cc1; InChIKey BUZYGTVTZYSBCU-UHFFFAOYSA-N

Synonyms: p-Chloroacetophenone

KEGG C06647

Consumed in:
- 4-Chloroacetophenone => CO2 + 4-Chlorobenzaldehyde (rxn03647)
- 4-Chloroacetophenone => 2-(4'-Chlorophenyl)-3,3-dichloropropenoate (rxn03777)